Graphical representation of the toy E. coli community after the application of the community gap-filling method
A gap-filling algorithm for prediction of metabolic interactions in microbial communities. Dafni Giannari, et al. PLoS Comput Biol. 2021 Nov;17(11):e1009060. PMC8584699, F2

The central carbon metabolism of an E. coli core model (blue rectangular: Glycolysis, pink square: Pentose Phosphate Pathway, yellow circle: TCA cycle) was used in order to create two E. coli strains: one that consumes glucose (left) and one that consumes acetate (right), after the deletion of the reactions marked with red crosses. The best solution of the community gap-filling algorithm predicted the addition of the reactions represented by continuous blue arrows and the activation of the existing reactions represented by dashed blue arrows, in order to restore biomass production in the two models. The dashed black arrows show the exchange reactions for glucose and acetate in the community. The metabolites in bold represent biomass precursors. The numbered deleted reactions are: (1) PGM, (2) MALS, (3) SUCOAS, (4) PFL, (5) PTAr, (6) GLCpts, (7) CS. The numbered added and activated reactions are: (1) POX, (2) CS, (3) PKETF, (4) EDD and EDA, (5) PDH, (6) ACS, (7) ACKr, (8) ME1.
